Oxygen
Tetronarce californica, Comparative Toxicogenomics Database, MeSH D010100

Interactions in context:
- [Methylene Blue results in increased chemical synthesis of Oxygen] which results in decreased activity of ACHE protein (PMID 23159732)
